Reaction: ATP + Ser/Thr peptide <-> ADP + phosphorylated Ser/Thr peptide (SABIO-RK)

Arabidopsis thaliana: non-specific serine/threonine protein kinase (EC 2.7.11.1), PSKR1 (Q9ZVR7). Source: The phytosulfokine (PSK) receptor is capable of guanylate cyclase activity and enabling cyclic GMP-dependent signaling in plants (PMID 21504901).
  - ATP + Ser/Thr peptide => ADP + phosphorylated Ser/Thr peptide; cofactor Mg2+
  values for mutant AtPSKR1-KD2 cytoplasmic domain N-terminal His-tagged: Km(Ser/Thr peptide) 7.5e-06 M